MIBiG BGC0003273: Monchicamide A, Monchicamide B, Monchicamide C, Monchicamide D and 7 more

Organism: Microcoleaceae Cyanobacterium LEGE 16532 (NCBI taxon 3390085)
Biosynthetic class: ribosomal, RiPP (RiPP type Cyanobactin; precursor peptide monE1, core FGSIYPPTP; precursor peptide monE2, core YMLSGAPP; precursor peptide monE3, core QYFGIGDYAEP; precursor peptide monE4, core IGVGVPYP; precursor peptide monE5, core GYGGWIPVP)
Locus: PQ095879, positions 1-11180. Evidence linking the locus to the compound: Correlation of genomic and metabolomic data [doi:10.1021/acs.jnatprod.4c01063]
Annotation: completeness complete, quality questionable.

Compounds
- Monchicamide A:  C48H65N9O12, 959.4753 Da; SMILES O=C([C@@H](NC1=O)CC2=CC=CC=C2)NCC(N[C@@H](CO)C(N[C@]([C@@H](C)CC)([H])C(N[C@H](C(N3CCC[C@H]3C(N4CCC[C@H]4C(N[C@]([C@@H](O)C)([H])C(N5CCC[C@H]51)=O)=O)=O)=O)CC(C=C6)=CC=C6O)=O)=O)=O; structure evidence: MS/MS [doi:10.1021/acs.jnatprod.4c01063]
- Monchicamide B: C53H73N9O12, 1027.5379 Da; SMILES O=C([C@@H](NC1=O)CC2=CC=CC=C2)NCC(N[C@@H](CO)C(N[C@]([C@@H](C)CC)([H])C(N[C@H](C(N3CCC[C@H]3C(N4CCC[C@H]4C(N[C@]([C@@H](O)C)([H])C(N5CCC[C@H]51)=O)=O)=O)=O)CC(C=C6)=CC=C6OC/C=C(C)/C)=O)=O)=O; structure evidence: MS/MS [doi:10.1021/acs.jnatprod.4c01063]
- Monchicamide C: C38H56N8O10S, 816.3840 Da; SMILES O=C([C@@H](NC([C@H]1N2CCC1)=O)CC3=CC=C(O)C=C3)N[C@H](C(N[C@@H](CC(C)C)C(N[C@@H](CO)C(NCC(N[C@H](C(N4CCC[C@H]4C2=O)=O)C)=O)=O)=O)=O)CCSC; structure evidence: MS/MS [doi:10.1021/acs.jnatprod.4c01063]
- Monchicamide D: C43H64N8O10S, 884.4466 Da; SMILES O=C([C@@H](NC([C@H]1N2CCC1)=O)CC3=CC=C(OC/C=C(C)/C)C=C3)N[C@H](C(N[C@@H](CC(C)C)C(N[C@@H](CO)C(NCC(N[C@H](C(N4CCC[C@H]4C2=O)=O)C)=O)=O)=O)=O)CCSC; structure evidence: MS/MS [doi:10.1021/acs.jnatprod.4c01063]
- Monchicamide E: C59H76N12O18, 1240.5401 Da; SMILES [H]N(C([C@H]1N2CCC1)=O)[C@@H](CCC(N)=O)C(N[C@H](C(N[C@H](C(NCC(N[C@H](C(NCC(N[C@H](C(N[C@H](C(N[C@H](C(N[C@@H](CCC(O)=O)C2=O)=O)C)=O)CC3=CC=C(O)C=C3)=O)CC(O)=O)=O)=O)[C@@H](C)CC)=O)=O)CC4=CC=CC=C4)=O)CC5=CC=C(O)C=C5)=O; structure evidence: MS/MS [doi:10.1021/acs.jnatprod.4c01063]
- Monchicamide F: C64H84N12O18, 1308.6027 Da; SMILES [H]N(C([C@H]1N2CCC1)=O)[C@@H](CCC(N)=O)C(N[C@H](C(N[C@H](C(NCC(N[C@H](C(NCC(N[C@H](C(N[C@H](C(N[C@H](C(N[C@@H](CCC(O)=O)C2=O)=O)C)=O)CC3=CC=C(OC/C=C(C)/C)C=C3)=O)CC(O)=O)=O)=O)[C@@H](C)CC)=O)=O)CC4=CC=CC=C4)=O)CC5=CC=C(O)C=C5)=O; structure evidence: MS/MS [doi:10.1021/acs.jnatprod.4c01063]
- Monchicamide G: C69H92N12O18, 1376.6653 Da; SMILES [H]N(C([C@H]1N2CCC1)=O)[C@@H](CCC(N)=O)C(N[C@H](C(N[C@H](C(NCC(N[C@H](C(NCC(N[C@H](C(N[C@H](C(N[C@H](C(N[C@@H](CCC(O)=O)C2=O)=O)C)=O)CC3=CC=C(OC/C=C(C)/C)C=C3)=O)CC(O)=O)=O)=O)[C@@H](C)CC)=O)=O)CC4=CC=CC=C4)=O)CC5=CC=C(OC/C=C(C)/C)C=C5)=O; structure evidence: MS/MS [doi:10.1021/acs.jnatprod.4c01063]
- Monchicamide H: C39H58N8O9, 782.4327 Da; SMILES O=C([C@@]([C@H](CC)C)(C)NC1=O)NCC(N[C@@H](C(C)C)C(NCC(N[C@@H](C(C)C)C(N2CCC[C@H]2C(N[C@H](C(N3CCC[C@H]31)=O)CC(C=C4)=CC=C4O)=O)=O)=O)=O)=O; structure evidence: MS/MS [doi:10.1021/acs.jnatprod.4c01063]
- Monchicamide I: C44H66N8O9, 850.4953 Da; SMILES O=C([C@@]([C@H](CC)C)([H])NC1=O)NCC(N[C@@H](C(C)C)C(NCC(N[C@@H](C(C)C)C(N2CCC[C@H]2C(N[C@H](C(N3CCC[C@H]31)=O)CC(C=C4)=CC=C4OC/C=C(C)/C)=O)=O)=O)=O)=O; bioactivity: Cytotoxicity (tested, not observed), Antibiotic (antibacterial) (tested, not observed), Antifungal (tested, not observed), Other (tested, not observed); structure evidence: MS/MS [doi:10.1021/acs.jnatprod.4c01063]; NMR [doi:10.1021/acs.jnatprod.4c01063]
- Monchicamide J: C47H62N10O10, 926.4650 Da; SMILES O=C(CNC([C@H]1N2CCC1)=O)N[C@H](C(NCC(NCC(N[C@H](C(N[C@H](C(N3CCC[C@H]3C(N[C@@H](C(C)C)C2=O)=O)=O)[C@@H](C)CC)=O)CC4=CNC5=C4C=CC=C5)=O)=O)=O)CC6=CC=C(O)C=C6; structure evidence: MS/MS [doi:10.1021/acs.jnatprod.4c01063]
- Monchicamide K: C52H70N10O10, 994.5276 Da; SMILES O=C(CNC([C@H]1N2CCC1)=O)N[C@H](C(NCC(NCC(N[C@H](C(N[C@H](C(N3CCC[C@H]3C(N[C@@H](C(C)C)C2=O)=O)=O)[C@@H](C)CC)=O)CC4=CNC5=C4C=CC=C5)=O)=O)=O)CC6=CC=C(OC/C=C(C)\C)C=C6; structure evidence: MS/MS [doi:10.1021/acs.jnatprod.4c01063]

Annotated genes
- monA (XLZ06455.1): N-terminal protease
- monB (XLZ06456.1): unknown
- monC (XLZ06457.1): unknown
- monE1 (XLZ06460.1): precursor peptide
- monE2 (XLZ06461.1): precursor peptide
- monE3 (XLZ06462.1): precursor peptide
- monE4 (XLZ06463.1): precursor peptide
- monE5 (XLZ06464.1): precursor peptide
- monF (XLZ06466.1): prenyltransferase
- monG (XLZ06467.1): C-terminal protease/macrocyclase

References: doi:10.1021/acs.jnatprod.4c01063